Pathway figure: C-Type Natriuretic Peptide Regulates the Expression and Secretion of Antibacterial Peptide S100A7 in Goat Mammary Gland Through PKG/JNK/c-Jun Signaling Pathway
Paper: C-Type Natriuretic Peptide Regulates the Expression and Secretion of Antibacterial Peptide S100A7 in Goat Mammary Gland Through PKG/JNK/c-Jun Signaling Pathway. Mingzhen Fan, et al. Front Vet Sci. 2022;9:822165. PMC9039262, F8
Possible Homo sapiens genes, matched automatically to the figure's text: JUN, CNP

Caption: The schematic mechanistic diagram. In goat udder, bacteria (BC) pass through the teat canal and then enter the cistern and alveolus, resulting in intramammary infection. During intramammary infection, adipose tissue (AD) or inflammatory cells may secrete CNP. CNP binds to NPR-B and activates the guanylate cyclase activity of NPR-B. Activated NPR-B induces the production of cyclic guanosine monophosphate (cGMP), thereby activating PKG. PKG phosphorylates JNK and phosphorylated JNK phosphorylates the downstream target c-Jun. Finally, phosphorylated c-Jun as a transcription factor induced the expression of S100A7 in MECs.
